Relations of Saccharomyces cerevisiae coenzyme A in KEGG, through Pathway Commons
The pairs below are inferred automatically from reactions and complexes. Any citations are for those, not for the pair itself.

coenzyme A is produced from 1-O-acyl-sn-glycero-3-phosphocholine(1+) [PMID 12925777, 16243729, 16704971, 16864775, 17182612, 18195019 and 6 more]; 1-acyl-sn-glycero-3-phospho-D-myo-inositol [PMID 18094042, 18772128]; 1-acyl-sn-glycero-3-phosphoethanolamine [PMID 18195019, 18287005, 18458083, 18772128, 18781350, 19351971]; 1-acyl-sn-glycero-3-phosphoglycerol [PMID 20025994]; 1-acyl-sn-glycero-3-phosphoserine [PMID 18287005, 18458083, 18772128]; 2-monolysocardiolipin [PMID 15152008, 19075029]; D-Glucosamine phosphate [PMID 18675810]; dihydroxyacetone phosphate.
coenzyme A is used to produce adenosine 3',5'-bismonophosphate; holo-[acyl-carrier protein].
coenzyme A reacts with apo-[acyl-carrier protein].